# 2,5-Dimethoxy-4-ethylamphetamine
KEGG compound C22714
Also called: 4-Ethyl-2,5-dimethoxy-alpha-methylphenethylamine

Properties:
* Formula: C13H21NO2
* Exact mass: 223.1572
* Mol weight: 223.31

Classification:
* Narcotics and psychotropics in Japan [br08308.html] > Narcotics by Cabinet Order Article 1 (163 substances)

Cross-references:
* CAS: 22004-32-6
* PubChem: 497620069
